psilocin
Homo sapiens, Comparative Toxicogenomics Database, MeSH C009105

Psilocin results in increased activity of protein:
- HTR4 (PMID 38876450)

Psilocin results in increased phosphorylation of protein:
- PLN (PMID 38876450)

Interactions in context:
- HTR4 protein results in increased susceptibility to psilocin (PMID 38876450)
- [HTR4 protein results in increased susceptibility to psilocin] which results in increased phosphorylation of PLN protein (PMID 38876450)
- Disulfiram inhibits the reaction [MAOA protein results in increased metabolism of psilocin] (PMID 39751877)
- MAOA protein results in increased metabolism of psilocin (PMID 39751877)
- Raloxifene Hydrochloride inhibits the reaction [MAOA protein results in increased metabolism of psilocin] (PMID 39751877)

Effects on cell and tissue processes:
- [cilostamide results in increased susceptibility to psilocin] which results in increased heart contraction, in Heart Atria, Cells, Cultured (PMID 38876450)
- GR 113808 inhibits the reaction [[cilostamide results in increased susceptibility to psilocin] which results in increased heart contraction], in Heart Atria, Cells, Cultured (PMID 38876450)
- [psilocin results in increased activity of HTR4 protein] which results in increased heart contraction, in Heart Atria (PMID 38876450)
- psilocin results in increased heart contraction, in Heart Atria, Cells, Cultured (PMID 38876450)
- [psilocin results in increased heart contraction] which results in increased phosphorylation of PLN protein, in Heart Atria, Cells, Cultured (PMID 38876450)
- Serotonin promotes the reaction [[psilocin results in increased activity of HTR4 protein] which results in increased heart contraction], in Heart Atria (PMID 38876450)
- Tropisetron inhibits the reaction [[cilostamide results in increased susceptibility to psilocin] which results in increased heart contraction], in Heart Atria, Cells, Cultured (PMID 38876450)
